Caption: Predicted changes in the flux distributions as computed with FVA between pH 7.5 and 6.5 involving protons. Upregulated fluxes (green) include the main glycolytic pathway, lactate production and degradation of L-arginine and L-serine, downregulated ones (blue) comprise fermentative reaction, the pentose-phosphate pathway (PGL) as well as one reaction from the amino acid pathway (GLUDy). Reactions not involving protons are omitted. The change in proton production per reaction is given in . ACt6, acetate transport in/out via proton symport; ASAD, aspartate-semialdehyde dehydrogenase; CITt6, citrate transport in/out via proton symport; CK, carbamate kinase; DHAK, dihydroxyacetone (glycerone) kinase; GAPD, glyceraldehyde-3-phosphate dehydrogenase (NAD); GLUDy, glutamate dehydrogenase (NADP); G6PDHy, glucose 6-phosphate dehydrogenase, HSDy, homoserine dehydrogenase (NADPH); OAADC, oxaloacetate decarboxylase; OCBT, ornithine carbamoyltransferase; PGL, 6-phosphogluconolactonase; SERt6, L-serine transport in/out via proton symport. The upper and lower bounds as well as the flux interval size are shown in .
Paper: Integrating highly quantitative proteomics and genome-scale metabolic modeling to study pH adaptation in the human pathogen Enterococcus faecalis. Ruth Großeholz, et al. NPJ Syst Biol Appl. 2016;2:16017. PMC5516852, Figure 5
Pathway figure: Predicted changes in the flux distributions as computed with FVA between pH 7.5 and 6.5 involving protons
